Piwil1 (MGI:MGI:1928897)
GO-CAM causal activity model. Organism: Mus musculus.

Annotated activities:
- Piwil1 acts causally upstream of or within spermatogenesis [mutant phenotype: PMID 12062093]
- Piwil1 acts causally upstream of or within pachytene [mutant phenotype: PMID 21539824]
- Piwil1 has protein binding; input Tdrkh [physical interaction: PMID 19918066]
- Piwil1 has protein binding; input Snd1 [physical interaction: PMID 20937909]
- Piwil1 has protein kinase binding; input Stk31 [physical interaction: PMID 22205278]
- Piwil1 has single-stranded RNA binding [direct assay: PMID 11578866]
Other statements:
- Piwil1 (located in chromatoid body) [direct assay: PMID 21539824]
- Piwil1 (located in cytoplasm) [direct assay: PMID 21539824]
- Piwil1 (located in dense body) [direct assay: PMID 21539824]
- Piwil1 (located in nucleus) [direct assay: PMID 21539824]